bakuchiol
Rattus norvegicus, Comparative Toxicogenomics Database, MeSH C012765

Bakuchiol affects the localization of protein:
- Bax (PMID 17292878)

Bakuchiol results in decreased expression of protein:
- Bcl2 (PMID 17292878)

Bakuchiol results in increased cleavage of protein:
- Parp1 (PMID 17292878)

Interactions in context:
- bakuchiol inhibits the reaction [Carbon Tetrachloride results in increased expression of ACTA2 protein] (PMID 17292878)
- bakuchiol inhibits the reaction [estradiol benzoate, testosterone propionate drug combination results in increased expression of ACTA2 protein] (PMID 31238046)
- pyrazolanthrone inhibits the reaction [bakuchiol affects the localization of BAX protein] (PMID 17292878)
- bakuchiol results in increased activity of and results in increased cleavage of CASP3 protein (PMID 17292878)
- pyrazolanthrone inhibits the reaction [bakuchiol results in increased activity of and results in increased cleavage of CASP3 protein] (PMID 17292878)
- bakuchiol inhibits the reaction [estradiol benzoate, testosterone propionate drug combination results in increased expression of CYP19A1 protein] (PMID 31238046)
- bakuchiol inhibits the reaction [estradiol benzoate, testosterone propionate drug combination results in increased expression of ESR1 protein] (PMID 31238046)
- bakuchiol inhibits the reaction [estradiol benzoate, testosterone propionate drug combination results in decreased expression of ESR2 protein] (PMID 31238046)
- bakuchiol results in increased phosphorylation of and results in increased activity of MAPK1 protein (PMID 17292878)
- bakuchiol results in increased phosphorylation of and results in increased activity of MAPK14 protein (PMID 17292878)
- bakuchiol results in increased phosphorylation of and results in increased activity of MAPK3 protein (PMID 17292878)
- bakuchiol results in increased phosphorylation of and results in increased activity of MAPK8 protein (PMID 17292878)
- benzoylcarbonyl-aspartyl-glutamyl-valyl-aspartyl-fluoromethyl ketone inhibits the reaction [bakuchiol results in increased cleavage of PARP1 protein] (PMID 17292878)
- pyrazolanthrone inhibits the reaction [bakuchiol results in increased cleavage of PARP1 protein] (PMID 17292878)
- bakuchiol inhibits the reaction [estradiol benzoate, testosterone propionate drug combination results in increased expression of PCNA protein] (PMID 31238046)
